Caption: Cellular adaptation to hypoxia. The primary method of obtaining energy is the oxidation of glucose; under normoxic conditions, this begins in the cytosol through glycolysis, followed by the decarboxylation of pyruvate, then the TCA cycle where NADH and FADH2 are obtained, which, by giving up their electrons to the chain transport electrons, create an electrochemical proton gradient in the mitochondrial intermembrane and allow ATP synthase to release ATP molecules. In hypoxia, the enzymes involved in the glycolytic pathway, such as PDH, are inhibited by PDK1, decreasing the production of acetyl-CoA and increasing the production of lactate due to the activity of the enzyme LDH. Abbreviations: TCA: Tricarboxylic acid; NADH: reduced nicotinamide adenine dinucleotide; FADH2: reduced flavin adenine dinucleotide; ATP: adenosine-5’-triphosphate; PDH: pyruvate dehydrogenase; LDH: lactate dehydrogenase; HIF-α: Hypoxia Inducible Factor α subunit; HIF-β: Hypoxia Inducible Factor β subunit; Dotted line: HIF-α mitochondrial target gene.
Paper: Functional Repercussions of Hypoxia-Inducible Factor-2α in Idiopathic Pulmonary Fibrosis. Ana Karen Torres-Soria, et al. Cells. 2022 Oct;11(19):2938. PMC9562026, F1
Pathway figure: Functional Repercussions of Hypoxia-Inducible Factor-2A in Idiopathic Pulmonary Fibrosis
